Regulator: POU3F4 (POU class 3 homeobox 4)
Species: Homo sapiens
Database: CollecTRI2
Regulator class: DNA-binding transcription factor
Content: signed links from curated resources and from text mining of abstracts (ExTRI2); counts in brackets are statements of an increase or a decrease

Activated targets (12):
- EFNB2 (ephrin B2): ExTRI2; PMID 25299585
- GCG (glucagon): ExTRI2, TRRUST, NTNU Curated (4 up, 0 down); PMID 21824252, 17901057, 10506141, 11834725, 11309388, 15031110
- SLC6A20 (solute carrier family 6 member 20): ExTRI2 (2 up, 0 down); PMID 36245926
- NCAM1 (neural cell adhesion molecule 1): ExTRI2; PMID 35367201
- CCL2 (C-C motif chemokine ligand 2): ExTRI2; PMID 21029462
- GDNF (glial cell derived neurotrophic factor): ExTRI2; PMID 24769320
- CYP26C1 (cytochrome P450 family 26 subfamily C member 1): ExTRI2; PMID 19476657
- CYP26A1 (cytochrome P450 family 26 subfamily A member 1): ExTRI2; PMID 19476657
- RET (ret proto-oncogene): ExTRI2; PMID 24769320
- GFRA1 (GDNF family receptor alpha 1): ExTRI2; PMID 24769320
- GJB2 (gap junction protein beta 2): ExTRI2; PMID 25259580
- GJB6 (gap junction protein beta 6): ExTRI2; PMID 25259580

Repressed targets (3):
- OTOG (otogelin): ExTRI2; PMID 9625297
- POU5F1 (POU class 5 homeobox 1): GEREDB; PMID 7678695
- SOX21 (SRY-box transcription factor 21): ExTRI2; PMID 9625297

Targets with no sign in the literature, given a positive sign by the database's default rules (4):
- CTBP2 (C-terminal binding protein 2): ExTRI2; PMID 28213929
- DRD1 (dopamine receptor D1): ExTRI2, TFactS; PMID 20100814, 8876240
- EPHA4 (EPH receptor A4): ExTRI2; PMID 22243746
- NOTCH2 (notch receptor 2): ExTRI2; PMID 28213929
